naca (ZFIN:ZDB-GENE-020423-4)
Organism: Danio rerio
Type: Gene Ontology causal activity model

Annotated activities:
- naca acts causally upstream of or within definitive hemopoiesis [mutant phenotype: PMID 26411530]
- naca acts causally upstream of or within myofibril assembly [mutant phenotype: PMID 19211926]
Other statements:
- naca (located in cytoplasm) [direct assay: PMID 19211926]
- naca (located in nucleus) [direct assay: PMID 19211926]